Protein MTL1 (MTL1, YGR023W, UniProt P53214); also called MID two-like protein 1

Organism: Saccharomyces cerevisiae S288C
General function: fungal-type cell wall organization
Specific function: Involved in cell integrity signaling during vegetative growth at elevated temperature. Acts positively on the PKC1-MAPK pathway. Cell membrane sensor of oxidative stress in the cell integrity pathway upstream of PKC1. Required to transmit the oxidative signal to SLT2 and to restore the correct actin organization following oxidative stress. Multicopy suppressor of 1,3-beta-glucan synthase (GS) mutation. Also suppresses RGD1 null mutations.

Pathways:
Stress-activated signalling pathways: cell wall stress test 1 (PW007861)

Gene Ontology:
Function: fungal-type cell wall organization; cellular response to glucose starvation; integral component of plasma membrane; cellular response to oxidative stress